# cyclo(L-leucyl-L-phenylalanyl):oxygen oxidoreductase
KEGG reaction R10327

Equation
Cyclo(L-leucyl-L-phenylalanyl) + Oxygen <=> Cyclo[(Z)-alpha,beta-didehydrophenylalanyl-L-leucyl] + Hydrogen peroxide

Compounds
Oxygen (C00007, O2)
Hydrogen peroxide (C00027, H2O2)
Cyclo(L-leucyl-L-phenylalanyl) (C20519, C15H20N2O2)
Cyclo[(Z)-alpha,beta-didehydrophenylalanyl-L-leucyl] (C20521, C15H18N2O2)

Substrate-product pairs
Oxygen / Hydrogen peroxide (RC02755)
Cyclo(L-leucyl-L-phenylalanyl) / Cyclo[(Z)-alpha,beta-didehydrophenylalanyl-L-leucyl] (RC03126)

Enzymes
albonoursin synthase (EC 1.3.3.13)

Comment
the first step of two-step reaction (see R10329, R10327+R10328)

Cross-references
RHEA: 35538
